CENPA (centromere protein A)
Homo sapiens, PhosphoSitePlus regulatory sites

Protein type: DNA-binding
UniProt: P49450

Modified sites with a known effect (7):
- S7 phosphorylation: _MGPRRRsRKPEAPR | domain Histone | function: molecular association, regulation; intracellular localization | process: cell cycle regulation; chromatin organization, altered | protein binding: AurA (induced) | note: Aurora B, INCEP  and PP1gamma are mislocalized during anaphase in mitosis in mutants. ; S7A mutation causes defective kinetochore function and mislocalization of Aurora B. | PMID 11756469; 14667408
- S17 phosphorylation: PEAPRRRsPSPTPTP | domain Histone | function: protein conformation | process: cell cycle regulation | note: chromosome segregation | PMID 23818633
- S19 phosphorylation: APRRRSPsPTPTPGP | domain Histone | function: molecular association, regulation; intracellular localization; protein conformation | process: cell cycle regulation; cell growth, induced | protein binding: HJURP (disrupted) | note: chromosome segregation; localization to centromeres, tumor progression | PMID 23818633; 28760857
- K49 ubiquitylation: RRRQGWLkEIRKLQK | domain Histone | function: protein degradation; intracellular localization | process: cell cycle regulation | note: Ser68 facilitates  degradation | PMID 34758320
- S68 phosphorylation: LIRKLPFsRLAREIC | domain Histone | function: protein degradation; intracellular localization | process: cell cycle regulation | note: Ser68 facilitates  degradation | PMID 34758320
- K124 ubiquitylation: GRVTLFPkDVQLARR | domain Histone | function: protein degradation; molecular association, regulation; ubiquitination; intracellular localization | process: cell cycle regulation | protein binding: HJURP (induced) | note: ubquitylation is required for viability, CENP-A K124R mutant is lethal, EYFP-CENP-A K124R induces additional ubiquitylation and binds HJURP. ; Ser68 facilitates  degradation; induces CENPA localization/deposition at centromeres | PMID 25727006; 31550462; 34758320
- K124 acetylation: GRVTLFPkDVQLARR | domain Histone | function: molecular association, regulation | process: cell cycle regulation | protein binding: CENPC1 (disrupted) | note: regulates timing timing of centromeric replication | PMID 28396698
